Regulon: CadR-PbrR regulon
Species: Saccharophagus degradans 2-40
Database: RegPrecise 3
Biological process: Lead resistance; Cadmium resistance
Effector: Lead ion, (Pb2+); Cadmium, ion (Cd2+)
Regulator family: MerR
Regulator locus tag: Sde_1961
Regulog: CadR-PbrR - Oceanospirillales/Alteromonadales
Regulator type: Transcription factor
Regulation mode: activator
Size: 6 genes in 1 operons
Method: comparative genomics reconstruction; positions are relative to the first gene's start codon

Regulated operons:
- czcD-Sde_1959-czcC-Sde_1957-czcB-czcA. Site: ACTCTATAGTTACTATAGAGT at -57 (score 6.3). Genes: czcD (Sde_1960): Co/Zn/Cd efflux protein; Sde_1959: hypothetical protein; czcC (Sde_1958): Heavy metal efflux RND outer membrane protein; Sde_1957: hypothetical protein; czcB (Sde_1956): Heavy metal efflux RND transporter, membrane fusion protein; czcA (Sde_1955): Heavy metal efflux RND transmembrane protein.
